Possible Homo sapiens genes, matched automatically to the figure's text: MST1, TRIO, RHOA, LATS1, LATS2, YAP1

Caption: The crosstalk between the Hippo-YAP1/TAZ pathway and GPCR signaling. G-protein-coupled receptors (GPCR) signaling regulate the Hippo-YAP1/TAZ pathway by serval G proteins and different downstream signaling. Gα12/13, Gαq/11, and Gαi, together with RhoA-ROCK axis and PKs axis, mainly upregulate YAP1/TAZ; while Gαs generally inhibits YAP1/TAZ by PKA axis. GPCR signaling-dependent Hippo pathway regulation affects the proliferation, migration and survival of cancer cells, endothelial cells and cardiomyocytes. Line arrows indicate activation, whereas connector lines imply inhibition; dotted lines mean translocation.
Paper: Role of Hippo-YAP1/TAZ pathway and its crosstalk in cardiac biology. Xiaoqing Chen, et al. Int J Biol Sci. 2020;16(13):2454-2463. PMC7378646, F4
Pathway figure: Crosstalk between the Hippo-YAP1/TAZ pathway and GPCR signaling
